Pathway figure: Analysis of Individual Molecular Events of DNA Damage Response by Flow and Image Assisted Cytometry
Paper: Analysis of Individual Molecular Events of DNA Damage Response by Flow and Image Assisted Cytometry. Zbigniew Darzynkiewicz, et al. Methods Cell Biol. ;103:115-147. PMC3132181, Fig. 1
Automatic matches of the figure's words to Homo sapiens gene names (unchecked): ATM, BRCA1, RAD50, MRE11, E2F1, H2AX, MDM2, BAX

Caption: Induction of DSB leads to lessening of torsional strain and unwinding of DNA superhelical structure which triggers local decondensation of chromatin and recruits the MRE11, RAD50 and NBS1 proteins (MRN complex), as well as BRCA1 to the DSB site (A, dashed arrows). These events activate ATM which occurs by autophosphorylation of Ser1981 and leads to dissociation of the ATM dimer onto two monomers that are enzymatically active. Activated ATM is then recruited to the site of the DSB (B, dashed arrow) where it phosphorylates several substrates including NBS1, BRCA1 and SMC1 (C). NBS1 phosphorylation is required for targeting ATM to phosphorylate Chk1 and Chk2. Phosphorylation of SMC1 activates S-phase checkpoints whereas BRCA1 phosphorylation engages this protein in the DSB repair pathway. ATM also phosphorylates as E2F1, Chk1, p53, Mdm2, Chk2, and H2AX and several other substrates. Activated p53 (phosphorylated on Ser 15) induces transcription of p21WAF1 and/or Bax genes whose protein products arrest cells in G1 or promote apoptosis, respectively.
